phosphatidylinositol 5-phosphate
organism not stated, Comparative Toxicogenomics Database, MeSH C113567

Interactions in context:
- KCNQ2 protein binds to phosphatidylinositol 5-phosphate (PMID 34509475)
- KCNQ3 protein binds to phosphatidylinositol 5-phosphate (PMID 34509475)
